Organism: Homo sapiens
Category: Physiological

Proteins:
UV excision repair protein RAD23 homolog A (RAD23A, P54725); DNA repair protein complementing XP-A cells (XPA, P23025); TFIIH basal transcription factor complex helicase XPD subunit (ERCC2, P18074); Replication factor C subunit 1 (RFC1, P35251); Proliferating cell nuclear antigen (PCNA, P12004); DNA-directed RNA polymerase I subunit RPA1 (POLR1A, O95602); DNA repair protein complementing XP-G cells (ERCC5, P28715); DNA repair endonuclease XPF (ERCC4, Q92889); DNA polymerase sigma (TENT4A, Q5XG87); DNA polymerase epsilon catalytic subunit A (POLE, Q07864); DNA ligase 1 (LIG1, P18858)

Pathway: Mismatch repair (PW123904)